Usf1: innate immunity interactions
Curated in InnateDB. Organism: Mus musculus.

Ciita interacts with Usf1 (physical association; Ciita dna). unspecified method, PMID 11160280; unspecified method, PMID 12816996; chromatin immunoprecipitation assays, macrophage, ascites, PMID 18601229
Ciita physically interacts with Usf1 (physical interaction; Ciita dna). electrophoretic mobility supershift assay, macrophage, microglial cell, PMID 11160280
Irf8 interacts with Usf1 (physical association; Usf1 dna). chromatin immunoprecipitation array, macrophage, ascites, PMID 21731497
Usf1 interacts with App (physical association; App dna). chromatin immunoprecipitation assay, neuroblast, neuroblastoma cell line, PMID 26510981
Usf1 physically interacts with Trim25 (physical interaction; Trim25 dna). electrophoretic mobility supershift assay, breast cancer cell line, PMID 9714786